Allergic Aspects of IgG4-Related Disease: Implications for Pathogenesis and Therapy
Allergic Aspects of IgG4-Related Disease: Implications for Pathogenesis and Therapy. Despina Michailidou, et al. Front Immunol. 2021;12:693192. PMC8292787, F1

Potential mechanisms of Type 2 immunity and therapeutic targets in IgG4-RD. We hypothesize that an unknown antigenic stimulus (allergen) triggers Th2 cells and activates them to secrete interleukins. Activation of Th2 cells by TSLP promotes secretion of IL-4, IL-5, and IL-13, which activate B cells and eosinophils. Both TSLP and IL-33 may contribute to IgG4 accumulation via induction of a Th2 cytokine environment. TLR-activated basophils secrete BAFF and IL-13. BAFF that is also secreted from B cells promotes immunoglobulin class switching while IL-13 maintains Th2 cell-dominant immune responses contributing to increased IgG4 production. A population of effector memory CD4+ T cells with a cytotoxic function (CD4+ CTLs) that arises from chronic antigenic stimulation has also been described in IgG4-RD. An antigen-driven process that requires an interaction between CD4+ CTLs and activated B cells that serve as antigen presenting cells might be implicated in the pathogenesis of igG4-RD based on observations of significant reduction of circulating CD4+CTLs and plasmablasts after glucorticoid therapy or B cell depletion with rituximab through antibody-dependent cell-mediated cytotoxicity (ADCC). Other key players in the pathogenesis of IgG4-RD include follicular CD+T helper (Tfh) cells that induce IgG4 class-switching, expansion of plasmablasts, and production of autoantibodies. Tfh cells drive immunoglobulin class switching and promote ectopic GC formation through IL-21 production. IL-10 that is secreted by T regulatory (Treg) cells drives the differentiation of IgG4-class-switching B cells to IgG4-secreting plasma cells, whereas IL-35 may suppress inflammation via activation of effector Tregs and suppression of CD4+CTLs. Plasma cell derived IL-35 may also drive the differentiation of naïve CD4 T cells towards a Th9 phenotype, and IL-9 release, which further promotes plasma cell differentiation and IgG4 immunoglobulin class switching. IgE secreted by plasma cells stimulates mast cells via its binding to the high-affinity IgE receptor (FcεRI) leading to release of granule contents and cytokines, which together drive collagen production and fibrosis. Targeting of TSLP-mediated signaling pathway with tezepelumab, and resultant abrogation of Th2 cascades, might be one of potential therapeutic options in IgG4-RD. Blocking both IL-4 and IL-13 signaling pathways with dupilumab might reduce inflammation and fibrosis in igG4-RD. Blockage of IL-13 signaling pathway that is implicated in Th2-related fibrosis with either lebrikizumab or tralokinumab might be another attractive therapeutic target in igG4-RD. Depletion of IL-5R-expressing eosinophils through ADCC with benralizumab or blockage of IL-5 with mepolizumab might reduce eosinophilia and could be an alternative therapeutic targets in patients with IgG4-RD that have peripheral or tissue eosinophilia. Dissociation of pre-bound IgE from FcεRI with omalizumab might reduce activation of mast cells and production of TGF-β1 that induces fibrosis.

Candidate Homo sapiens genes, from OCR of the figure and alias matching: TSLP, IL33, BAS, BCR, PC, IL5RA, CD4, EOS
